# Cornifin (SPRR)
Organism: Homo sapiens
Source: UniProt family, family

Members (11):
LELP1, SPRR1A, SPRR1B, SPRR2A, SPRR2B, SPRR2D, SPRR2E, SPRR2F, SPRR2G, SPRR3, SPRR4